RHEA:40679: (9Z)-octadecen-1-ol + 1-hexadecanoylglycerone 3-phosphate = 1-O-(9Z)-octadecenylglycerone 3-phosphate + hexadecanoate + H(+)

Left side:
- (9Z)-octadecen-1-ol: CHEBI:73504; formula C18H36O, charge 0; SMILES CCCCCCCC/C=C\CCCCCCCCO
- 1-hexadecanoylglycerone 3-phosphate [1-palmitoylglycerone 3-phosphate(2−)]: CHEBI:58303; formula C19H35O7P, charge -2; SMILES CCCCCCCCCCCCCCCC(=O)OCC(=O)COP(=O)([O-])[O-]
Right side:
- 1-O-(9Z)-octadecenylglycerone 3-phosphate [1-oleylglycerone 3-phosphate(2−)]: CHEBI:77465; formula C21H39O6P, charge -2; SMILES CCCCCCCC/C=C\CCCCCCCCOCC(=O)COP(=O)([O-])[O-]
- hexadecanoate: CHEBI:7896; formula C16H31O2, charge -1; SMILES CCCCCCCCCCCCCCCC(=O)[O-]
- H(+) [hydron]: CHEBI:15378; formula H, charge 1; SMILES [H+]
Reaction SMILES (left to right): CCCCCCCC/C=C\CCCCCCCCO.CCCCCCCCCCCCCCCC(=O)OCC(=O)COP(=O)([O-])[O-]>>CCCCCCCC/C=C\CCCCCCCCOCC(=O)COP(=O)([O-])[O-].CCCCCCCCCCCCCCCC(=O)[O-].[H+]
Status: approved, chemically balanced.

Literature: PMID:7030211
